Pathway figure: The working model of Grail in the regulation of p53-dependent functions
Paper: Grail as a molecular determinant for the functions of the tumor suppressor p53 in tumorigenesis. Y-C Chen, et al. Cell Death Differ. 2013 May;20(5):732-743. PMC3619241, Figure 8
Candidate Homo sapiens genes, from OCR of the figure and alias matching: TP53, BBC3, RNF128

Caption: The working model of Grail in the regulation of p53-dependent functions. In normal conditions, the endogenous p53 abundance is too low to transcribe its target genes. DNA damage induces endogenous p53 expression sufficiently to transcribe its target genes, which include p21, PUMA, and Grail. In pathway I, increasing the Grail proteins are able to degrade stress-activated p53 proteins. In pathway II, the p53/Grail negative feedback loop is required for apoptosis induction. The downregulation of Grail gene expression and protein, via epigenetic modifications, fails to maintain the p53-dependent apoptosis. The stressed cells later enter the p21-dependent cell cycle G1 arrest, due to increased endogenous p53 proteins. Further silencing of the p21 gene results in the predominance of endogenous Grail proteins for the p53-dependent apoptosis. Therefore, Grail is a key protein for the regulation of p53 mediated functions in apoptosis and cell cycle G1 arrest
